A compound

Properties
  Formula: C48H78O18
  Exact mass: 942.5188
  Mol weight: 943.12

Classification
  Phytochemical compounds > Terpenoids > Triterpenoids (C30) > Others

The compound described above: Carnosifloside III
KEGG compound C08791

Cross-references
  CAS: 109985-92-4
  PubChem: 10984
  ChEBI: 3426
  KNApSAcK: C00003680
  J-GLOBAL: J581.079E
